Organism: Saccharomyces cerevisiae S288C
Location: Membrane; Multi-pass membrane protein
General function: Involved in transport
Specific function: Sole choline transporter in yeast

## Metabolites
Choline; hydron

## Gene Ontology
Component: cell part; membrane; membrane part; intrinsic to membrane; integral to membrane
Function: transporter activity; transmembrane transporter activity; active transmembrane transporter activity; amine transmembrane transporter activity; amino acid transmembrane transporter activity
Process: establishment of localization; transport; amine transport; amino acid transport; transmembrane transport

## References
PMID 2203793, PMID 9290212, PMID 9169869, PMID 17322287, PMID 16847258

Protein: Choline transport protein (HNM1, YGL077C, UniProt P19807)